Reaction: NAD+ + H2O + 3,4-Dihydroxyphenylacetaldehyde <-> NADH + H+ + 3,4-Dihydroxyphenylacetate (SABIO-RK)

Homo sapiens: aldehyde dehydrogenase (NAD+) (EC 1.2.1.3), ALDH2 (P05091). Source: Human aldehyde dehydrogenase: kinetic identification of the isozyme for which biogenic aldehydes and acetaldehyde compete (PMID 3526948).
  - NAD+ + H2O + 3,4-Dihydroxyphenylacetaldehyde => 3,4-Dihydroxyphenylacetate + NADH + H+; tissue liver; rate law Michaelis-Menten; pH 7, 25 °C; concentration(NAD+) 0.0005 M, Km(3,4-Dihydroxyphenylacetaldehyde) 1e-06 M, Vmax 5e-06 mol s^-1 g^-1
Homo sapiens: aldehyde dehydrogenase (NAD+) (EC 1.2.1.3), ADH1A (P07327). Source: Human aldehyde dehydrogenase: kinetic identification of the isozyme for which biogenic aldehydes and acetaldehyde compete (PMID 3526948).
  - NAD+ + H2O + 3,4-Dihydroxyphenylacetaldehyde => H+ + 3,4-Dihydroxyphenylacetate + NADH; tissue liver; rate law Michaelis-Menten; pH 7, 25 °C; Km(3,4-Dihydroxyphenylacetaldehyde) 4e-07 M, concentration(NAD+) 0.0005 M, Vmax 3.333e-06 mol s^-1 g^-1
Homo sapiens: aldehyde dehydrogenase (NAD+) (EC 1.2.1.3), ALDH9A1 (P49189). Source: Human aldehyde dehydrogenase. Activity with aldehyde metabolites of monoamines, diamines, and polyamines (PMID 2071588).
  - NAD+ + H2O + 3,4-Dihydroxyphenylacetaldehyde => NADH + 3,4-Dihydroxyphenylacetate + H+; tissue liver; rate law Michaelis-Menten; pH 7, 25 °C; Km(3,4-Dihydroxyphenylacetaldehyde) 2.6e-06 ± 1.9e-06 M, kcat/Km(3,4-Dihydroxyphenylacetaldehyde) 1.333 l g^-1 s^-1, kcat 3.167e-06 ± 1.5e-06 mol s^-1 g^-1, concentration(NAD+) 0.0005 M
Homo sapiens: aldehyde dehydrogenase (NAD+) (EC 1.2.1.3), ALDH9A1 (P49189). Source: Kinetic and structural analysis of human ALDH9A1 (PMID 30914451).
  - 3,4-Dihydroxyphenylacetaldehyde + H2O + NAD+ => H+ + NADH + 3,4-Dihydroxyphenylacetate; rate law Michaelis-Menten; recombinant; 30 °C; concentration(NAD+) 0.001 M, concentration(3,4-Dihydroxyphenylacetaldehyde) 0 to 0.001 M, Km(3,4-Dihydroxyphenylacetaldehyde) 1.1e-05 ± 1e-06 M, Vmax 5e-07 ± 1e-07 mol s^-1 g^-1